ethoprop
organism not stated, Comparative Toxicogenomics Database, MeSH C001182

Ethoprop results in decreased activity of protein:
- ACHE (PMID 21251949)
